1-Pyrroline (cpd11311) in ModelSEED biochemistry

formula C4H7N, charge 0, mass 70.0; SMILES C1=NCCC1; InChIKey ZVJHJDDKYZXRJI-UHFFFAOYSA-N

Synonyms: 3,4-Dihydro-2H-pyrrole; 3,4-dihydro-2H-pyrrolium

KEGG C15668; MetaCyc CPD-6124; ChEBI 36781

Formed in:
- 4-Aminobutanal <=> H2O + H+ + 1-Pyrroline (rxn05118, EC 2.6.1.82)
- Vasicine => Anthranilate + 1-Pyrroline (rxn12122)
- 2-Oxoglutarate + Putrescine <=> H2O + L-Glutamate + H+ + 1-Pyrroline (rxn17660, EC 2.6.1.82)
- O2 + Putrescine => NH3 + H2O2 + H+ + 1-Pyrroline (rxn50158)
- Spermidine + Sulfur-Acceptors <=> 3 H+ + 1,3-Propanediamine + 1-Pyrroline + Donor-H2 (rxn50166)
Consumed in:
- 2 H2O + NAD + 1-Pyrroline => NADH + H+ + GABA (rxn13788, EC 1.2.1.19)